Pathway figure: Repeat associated non-ATG (RAN) translation: new starts in microsatellite expansion disorders
Paper: Repeat associated non-ATG (RAN) translation: new starts in microsatellite expansion disorders. John Douglas Cleary, et al. Curr Opin Genet Dev. ;0:6-15. PMC4237677, F3
Candidate Homo sapiens genes, from OCR of the figure and alias matching: F2, F3, RAN

Caption: Expanded microsatellite repeats have been traditionally classified as either coding disorders or non-coding disorders that give rise to protein gain- or loss-of-function or RNA toxicity mechanisms. For traditional “coding” disorders, the repeat expansion is translated as part of a larger open-reading frame (ORF) and results in the expression of a mutant protein that disrupts normal cellular function and induces toxicity. For example Huntington’s disease (HD), a late-onset neurodegenerative disorder, is caused by a CAG expansion within the first exon of huntingtin gene that is translated as a polyglutamine tract in the huntingtin protein, HTT []. For traditional “non-coding” disorders (blue), the repeat expansion remains in the RNA transcript, accumulates as RNA foci that sequester RNA-binding proteins and lead to a loss of their normal function. For example, in myotonic dystrophy, CUG(G) expanded RNA transcripts sequester MBNL proteins from their normal splicing targets leading to a MBNL loss-of-function and alternative splicing dysregulation [, –]. The recent discovery of repeat associated non-ATG (RAN) translation [] adds a third pathway for disease. RNA transcripts from both “non-coding” and “coding” disorders may undergo RAN translation. Once in the cytoplasm, these transcripts are capable of producing proteins in all three reading frames, which may contribute to cellular toxicity/stress. Depending upon the flanking sequences, each of these RAN proteins will have a distinct expanded peptide repeats (colored boxes) and unique different C-terminal regions (f1, f2 and f3). If the repeat is also within an ATG-initiated open-reading frame, this ATG-initiated protein will share the expanded peptide repeat and C-terminal region with one of the RAN proteins but will have an additional N-terminal region. Further complexity is added by fact that many expansion mutations are bidirectionally transcribed [], which doubles the number of distinct RAN proteins that may be produced. While individual RAN proteins have been observed in SCA8[],DM1[] and FXTAS[] patients, sense and antisense RNA foci and RAN proteins in all six reading frames been shown to accumulate in C9ORF72 ALS/FTD patient cells [–, –].
